20S,23-dihydroxycholecalciferol (cpd41765) in ModelSEED biochemistry

formula C27H44O3, charge 0; SMILES C=C1CC[C@H](O)C/C1=C/C=C1\CCC[C@]2(C)[C@@H](C(C)(O)CC(O)CC(C)C)CC[C@@H]12; InChIKey PFGAVEWICNHWDW-OZCLJXQISA-N

Synonyms: (3S,5Z,7E)-9,10-secocholesta-5,7,10-triene-3,20,23-triol; 20S,23(OH)2D3; 20S,23-dihydroxyvitamin D3

ChEBI 91306

Consumed in:
- O2 + 2 H+ + 2 Reduced adrenodoxin + 20S,23-dihydroxycholecalciferol <=> H2O + 2 Oxidized adrenodoxin + 20S,23,24-trihydroxycholecalciferol (rxn52802)
- O2 + 2 H+ + 2 Reduced adrenodoxin + 20S,23-dihydroxycholecalciferol <=> H2O + 2 Oxidized adrenodoxin + 20S,23,25-trihydroxycholecalciferol (rxn52803)